TPP2 (tripeptidyl peptidase II)
Signalling relations curated in SPIKE. Organism: Homo sapiens.

- Interacts with: MCC (Y2H) [PMID 17145710]; HLA-B (Y2H) [PMID 17145710]